An enzyme

[Reaction]
* ATP + streptomycin = ADP + streptomycin 6-phosphate

[Reactions in KEGG]
* ATP + Streptomycin <=> ADP + Streptomycin 6-phosphate (R02225)

[Substrates]
* ATP; streptomycin

[Products]
* ADP; streptomycin 6-phosphate

[Pathways]
* Streptomycin biosynthesis (map00521)
* Metabolic pathways (map01100)
* Biosynthesis of secondary metabolites (map01110)

This enzyme is streptomycin 6-kinase.
EC 2.7.1.72
Class: Transferases > Transferring phosphorus-containing groups > Phosphotransferases with an alcohol group as acceptor
Systematic name: ATP:streptomycin 6-phosphotransferase
Also called: streptidine kinase; SM 6-kinase; streptomycin 6-kinase (phosphorylating); streptidine kinase (phosphorylating); streptomycin 6-O-phosphotransferase; streptomycin 6-phosphotransferase

[Comment]
* dATP can replace ATP; and dihydrostreptomycin, streptidine and 2-deoxystreptidine can act as acceptors.

[Orthologs]
* streptomycin 6-kinase (aphD, strA, K12570)
* streptomycin 6-kinase (strB, K04343)

[History]
* EC 2.7.1.72 created 1972, modified 1976

[References]
* Walker JB and Skorvaga M. Phosphorylation of streptomycin and dihydrostreptomycin by Streptomyces. Enzymatic synthesis of different diphosphorylated derivatives. J Biol Chem 248:2435-40 (1973) PMID:4121456
* Walker JB and Walker MS. Streptomycin biosynthesis. Enzymatic synthesis of O-phosphorylstreptidine from streptidine and adenosinetriphosphate. Biochim Biophys Acta 148:335-41 (1967) PMID:6075410
